Reactions and enzymes of one metabolic pathway
- orcinol 2-monooxygenase (EC 1.14.13.6): orcinol + NADH + H+ + O2 = 2,3,5-trihydroxytoluene + NAD+ + H2O
   note: natural substrates
   ids: KEGG R02830; MetaCyc ORCINOL-2-MONOOXYGENASE-RXN; BRENDA BR40413
-  (EC 1.13.11.M3): 2,3,5-trihydroxytoluene + dioxygen = 2,4,6-trioxoheptanoate + H+
   note: natural substrates
   ids: MetaCyc R305-RXN
-  (EC 3.7.1.M3): 2,4,6-trioxoheptanoate + H2O = acetylpyruvate + acetate + H+
   note: natural substrates
   ids: MetaCyc R306-RXN
- fumarylacetoacetase (EC 3.7.1.2) [Homo sapiens FAH; Mus musculus Fah; Arabidopsis thaliana FAH]; acylpyruvate hydrolase (EC 3.7.1.5) [Homo sapiens FAHD1; Mus musculus Fahd1]; acetylpyruvate hydrolase (EC 3.7.1.6): acetylpyruvate + H2O = acetate + pyruvate
   note: natural substrates
   ids: KEGG R00324; MetaCyc ACETYLPYRUVATE-HYDROLASE-RXN; SABIO-RK 810; BRENDA BR29552
Gene names in square brackets are Swiss-Prot proteins with that EC number.

Pathway: orcinol degradation (MetaCyc pathway; reactions matched in BKMS-react)